Metabolic pathway involved in cerebrotendinous xanthomatosis (CTX; modified from Chales and Bjorkhem [  ,  ] )
Cerebrotendinous xanthomatosis: a comprehensive review of pathogenesis, clinical manifestations, diagnosis, and management. Shuke Nie, et al. Orphanet J Rare Dis. 2014;9:179. PMC4264335, F1

Metabolic pathway involved in cerebrotendinous xanthomatosis (CTX; modified from Chales and Bjorkhem [ , ] ). Due to a mutation in the CYP27A1 gene, cholesterol cannot be converted into bile acids, but is instead converted into cholestanol and bile alcohol. Providing chenodeoxycholic acid exogenously has a negative feedback effect that reduces synthesis of bile acid, thus preventing accumulation of cholestanol.

Text mining of the figure suggests these Homo sapiens genes: CYP27A1, CYP7A1
